Chlorambucil Drug Metabolism Action Pathway (PW144419)

Organism: Homo sapiens
Category: Drug Action

Compounds and other labels in the diagram:
Chlorambucil